Left side:
- (2S)-pentan-2-ol [(S)-pentan-2-ol]: CHEBI:747903; formula C5H12O, charge 0
- NAD(+) [NAD(1−)]: CHEBI:57540; formula C21H26N7O14P2, charge -1; SMILES NC(=O)c1ccc[n+]([C@@H]2O[C@H](COP(=O)([O-])OP(=O)([O-])OC[C@H]3O[C@@H](n4cnc5c(N)ncnc54)[C@H](O)[C@@H]3O)[C@@H](O)[C@H]2O)c1
Right side:
- pentan-2-one: CHEBI:16472; formula C5H10O, charge 0; SMILES CCCC(C)=O
- NADH [NADH(2−)]: CHEBI:57945; formula C21H27N7O14P2, charge -2; SMILES NC(=O)C1=CN([C@@H]2O[C@H](COP(=O)([O-])OP(=O)([O-])OC[C@H]3O[C@@H](n4cnc5c(N)ncnc54)[C@H](O)[C@@H]3O)[C@@H](O)[C@H]2O)C=CC1
- H(+) [hydron]: CHEBI:15378; formula H, charge 1; SMILES [H+]
Status: approved, chemically balanced.

Literature: PMID:2738060

These participants make up RHEA:88139: (2S)-pentan-2-ol + NAD(+) = pentan-2-one + NADH + H(+)
Specific form of: a secondary alcohol + NAD(+) = a ketone + NADH + H(+) (RHEA:10740)
